Candidate Homo sapiens genes, from OCR of the figure and alias matching: PLCE1, PLCB2, PLCD3, PLCB1, PLCG1, KRIT1, ACTG1, ACTG2, PLCB3, PLCB4, PLCZ1, PLCD1, ACTA1, ACTB, PLCD4, ACTC1, PLCG2, ACTA2

Caption: The mechanism by which Ang II mediates vasoconstriction. The binding of Ang II to the AT1-R activates the heterotrimeric G protein signaling pathway which leads to phospholipase C (PLC) activation. This releases inositol-1,4,5-triphosphate (IP3) and diacylglycerol (DAG) from phosphatidylinositol 4,5-bisphosphate (PIP2). IP3 binds to its receptor on the sarcoplasmic reticulum, allowing for Ca2+ efflux. Ang II also promotes an influx of external Ca2+ via calcium release activated calcium (CRAC) channels. Ca2+ binds to calmodulin and activates myosin light chain kinase (MLCK), which phosphorylates the myosin light chain and enhances the interaction between actin and myosin, resulting in enhanced vasoconstriction.
Paper: Jak2 Tyrosine Kinase: A Potential Therapeutic Target for AT1 Receptor Mediated Cardiovascular Disease . Annet Kirabo, et al. Pharmaceuticals (Basel). 2010 Nov;3(11):3478-3493. PMC4034077, F3
Pathway figure: Mechanism by which Ang II mediates vasoconstriction
